YDR444W, putative hydrolase (Saccharomyces cerevisiae S288c)

Lipid-related gene in the LIPID MAPS Proteome Database (LMP007098). Gene ID 852054. UniProt Q04093.

Synonyms: -
EC Number: 3.1.-.-;
Similarity: Belongs to the putative lipase ROG1 family
Similarity: Belongs to the putative lipase ROG1 family. {ECO:0000305}.
Subcellular Location: Cytoplasm .
Subcellular Location: Cytoplasm {ECO:0000269 PubMed:14562095}.
GO function: hydrolase activity, acting on ester bonds (IEA)
GO process: lipid catabolic process (IEA)
GO component: cytoplasm (IEA)
Domains: Alpha/Beta hydrolase fold; Domain of unknown function DUF676, lipase-like; Lipase YDL109c